Compound: Petunidin 3-O-glucoside
KEGG compound C12139
Also called: Petunidin 3-glucoside

Properties:
- Formula: C22H23O12
- Exact mass: 479.1190
- Mol weight: 479.41

Reactions:
- Delphinidin 3-O-glucoside <=> Petunidin 3-O-glucoside (R06549)

Pathways:
- Anthocyanin biosynthesis (map00942)

Classification:
- Lipids > PK  Polyketides > PK12 Flavonoids > PK1201 Anthocyanidins
- Phytochemical compounds > Flavonoids > Flavonoids > Anthocyanidins and anthocyanins
- Glycosides > O-glycosides > Anthocyanin glycosides > Glycosylated delphinidin
- Dietary phytochemicals [br08012.html] > Flavonoids

Cross-references:
- CAS: 6988-81-4 71991-88-3
- PubChem: 14286
- ChEBI: 31985
- LIPIDMAPS: LMPK12010349
- KNApSAcK: C00006722
- J-GLOBAL: J292.686E
